Improving cancer immunotherapy by rationally combining oncolytic virus with modulators targeting key signaling pathways
Improving cancer immunotherapy by rationally combining oncolytic virus with modulators targeting key signaling pathways. Zhi Zhu, et al. Mol Cancer. 2022;21:196. PMC9554963, F1

Viral proteins and small molecule compounds may inhibit signaling in synergy to promote viral replication, and improve elicited inflammation, ICD and antitumor immune responses. We use RAS, IFN and dsRNA-dependent protein kinase (PKR) pathways as an example. Most viruses replicate poorly in cells that produce active PKR. In response to viral infection, PKR activates the transcription factor NF-κB by inducing degradation of IκBβ. NF-κB activates transcription of proinflammatory genes that induce an immune response against viruses. RAS activation by EGFR, v-Erb2, or platelet-derived growth-factor receptor (PDGFR) signaling inhibits PKR activity. RAS activation therefore allows viral oncolytic activity in cancer cells. PKR activity is also activated by interferon (IFN)-α/β signaling through the IFN receptor (IFNR). Tumor cells with defects in this signaling pathway allow a higher degree of viral replication than normal cells. Several viral proteins and RNAs (adenoviral VA RNA128, VV’s E3L and K3L, the hepatitis CE2 protein and influenza virus NS1 protein) inhibit PKR. Interfering with the different steps of signaling pathways using different classes of compounds have resulted in increased viral replication and subsequent efficacy. PKR shuts off protein synthesis by phosphorylating eIF2α. The protein phosphatase-1α is activated by the protein ICP34.5, which is expressed by HSV-1. ICP34.5 dephosphorylates eIF2α to allow protein synthesis to continue. An HSV1 strain that expresses a mutant form of ICP34.5 can therefore only replicate in cells with inactive PKR. Targeting this process by means of different small molecule inhibitors increased OV spread and efficacy. Note: Viral genes are shown in red, small molecule inhibitors are shown in green, whereas cellular proteins are shown in blue

Automatic matches of the figure's words to Homo sapiens gene names (unchecked): IFNR, EGFR, MYC, EIF2A
Automatic matches of the figure's words to Mus musculus gene names (unchecked): Ce2, Egfr, ras, Myc, Eif2a
